Kinetic measurements of one enzymatic reaction
Arabidopsis thaliana: Acting on paired donors with incorporation of molecular oxygen (EC 1.14), CYP71A16 (Q9FH66). Source: Insights into the functional properties of the marneral oxidase CYP71A16 from Arabidopsis thaliana (PMID 28734978).
  forward direction

Reaction: Marnerol + Marnerol oxidase <-> Enzyme-ligand complex (SABIO-RK)